Pathway figure: Schematic diagram of the proposed pathway for mogroside biosynthesis in fruit of S
Paper: The biosynthetic pathway of the nonsugar, high-intensity sweetener mogroside V from Siraitia grosvenorii. Maxim Itkin, et al. Proc Natl Acad Sci U S A. 2016 Nov 22;113(47):E7619-E7628. PMC5127336, F1

Caption: Schematic diagram of the proposed pathway for mogroside biosynthesis in fruit of S. grosvenorii. The left portion of the schematic represents the steps leading to the nonglycosylated tetra-hydroxycucurbitane, mogrol. The right side indicates the successive glucosylations. Enzyme names and numbers are described in the text.
